# ent-Kaurene <=> Stevioside
KEGG reaction R08401

## Equation
ent-Kaurene <=> Stevioside

## Compounds
  ent-Kaurene (C06090, C20H32)
  Stevioside (C09189, C38H60O18)

## Substrate-product pairs
  ent-Kaurene / Stevioside (RC02211)

## Pathways
  Diterpenoid biosynthesis (map00904)
  Biosynthesis of secondary metabolites (map01110)

## Comment
  multi-step reaction
  possibly intermediate (see ent-Kaurenoic acid, R06291+R06292+R06293)
  incomplete reaction
